# 3-(Aminomethyl)indole
KEGG compound C21601
Also called: (1H-Indol-3-yl)methanamine

Properties:
  Formula: C9H10N2
  Exact mass: 146.0844
  Mol weight: 146.19

Reactions:
  2 S-Adenosyl-L-methionine + 3-(Aminomethyl)indole <=> 2 S-Adenosyl-L-homocysteine + Gramine (R11697, EC 2.1.1.340)
  S-Adenosyl-L-methionine + 3-(Aminomethyl)indole <=> S-Adenosyl-L-homocysteine + (1H-Indol-3-yl)-N-methylmethanamine (R11698, EC 2.1.1.340)
  L-Tryptophan <=> 3-(Aminomethyl)indole (R12957)

Pathways:
  Biosynthesis of various plant secondary metabolites (map00999)
  Biosynthesis of secondary metabolites (map01110)

Cross-references:
  PubChem: 340125659
  PDB-CCD: LC9[PDBj]
